Pathway figure: Glyphosate’s mode of action
Paper: Critical Review of Glyphosate-Induced Oxidative and Hormonal Testicular Disruption. Sara R. Branco, et al. Antioxidants (Basel). 2025 Sep;14(9). PMC12466369, F1

Caption: Glyphosate’s mode of action. Glyphosate inhibits the enzyme 5-enolpyruvylshikimate-3-phosphate synthase (EPSPS) in the shikimate pathway, crucial for the biosynthesis of aromatic amino acids (phenylalanine, tyrosine, and tryptophan), which are essential for protein synthesis and the production of various plant metabolites. Consequently, EPSPS inhibition disrupts these processes, resulting in the death of the targeted organism
